Type: protein
Organism: Homo sapiens

Curated causal relations that act on it:
iron(3+) (small molecule) up-regulates the quantity of [this protein] by relocalization.
  Evidence (PMID 39534872; Homo sapiens): Fe3+ is taken up by [this protein] and exported by SLC40A1. Inside the cell, Fe3+ is reduced to Fe2+, with excess iron stored in ferritin (composed of FTH1 and FTL) or sequestered by MT1G.

SH3BP4 (SH3 domain-binding protein 4) down-regulates [this protein] by binding.
  Evidence (PMID 16325581; Homo sapiens): Here, we report that ttp (sh3bp4), a sh3-containing protein, specifically regulates the internalization of the transferrin receptor (tfr). / overexpression of ttp specifically inhibits tfr internalization

Regulated entity: TFRC
Identifier: P02786
Protein name: Transferrin receptor protein 1